SCAMP4: innate immunity interactions
Curated in InnateDB. Organism: Homo sapiens.

- SCAMP4 interacts with ELAVL1 (physical association; SCAMP4 rna). anti bait coimmunoprecipitation, epithelial cell, cervical cancer cell line, PMID 19322201